Candidate Homo sapiens genes, from OCR of the figure and alias matching: EGFR, NF1, NF2

Caption: Loops captured in the model are shown with solid lines. The arrow labeled PF1 represents positive feedback. This feedback loop has been implicated in mediating bistable switching. The arrows labeled NF1–NF3 represent negative feedbacks. The NF1 feedback loop encompasses the positive feedback loop. The NF2 and NF3 feedback loops are placed out of the positive feedback loop. Dotted lines indicate feedbacks not included in the model.
Paper: Relaxation oscillations and hierarchy of feedbacks in MAPK signaling. Marek Kochańczyk, et al. Sci Rep. 2017;7:38244. PMC5206726, F1
Pathway figure: Relaxation oscillations and hierarchy of feedbacks in MAPK signaling
